Reaction: 1-hexadecanoyl-sn-glycero-3-phosphocholine [side 1] + H(+) [side 2] + ADP [side 2] + phosphate [side 2] = 1-hexadecanoyl-sn-glycero-3-phosphocholine [side 2] + ATP [side 2] + H2O [side 2]
Mass and charge balanced. Transport between compartments.

The same reaction in each source database:
- BiGG: ADP C10H12N5O10P2 [cytosol] + H+ [cytosol] + Phosphate [cytosol] + 1-Palmitoylglycerophosphocholine [extracellular] = ATP C10H12N5O13P3 [cytosol] + H2O H2O [cytosol] + 1-Palmitoylglycerophosphocholine [cytosol]
- ModelSEED: H2O [inside] + ATP [inside] + 1-Palmitoylglycerophosphocholine [inside] = ADP [inside] + Phosphate [inside] + H+ [inside] + 1-Palmitoylglycerophosphocholine [outside]

Names: Transport of 1-Palmitoylglycerophosphocholine; Mg2+-ATPase; 3.6.3.1-RXN.ce.metaexp.CPD-8343_CPD-8343; ATP phosphohydrolase (phospholipid-flipping); aminophospholipid-transporting ATPase; flippase; phospholipid-translocating ATPase
EC numbers: 3.6.3.1 (Transferred entry: 7.6.2.1)
Source identifiers: BiGG PEPALM_HSASBCt, ModelSEED rxn18280
MetaNetX MNXR174607
